RDI1 (SGD:S000002294)
Organism: Saccharomyces cerevisiae S288C
Type: Gene Ontology causal activity model

Annotated activities:
- RDI1 has Rho GDP-dissociation inhibitor activity [PMID 10066831]
- RDI1 acts in regulation of vacuole fusion, non-autophagic [PMID 11598008]
- RDI1 acts in Rho protein signal transduction [PMID 9242378]
- RDI1 acts in actin filament organization [PMID 9242378]
Other statements:
- RDI1 (located in cellular bud neck) [PMID 15108020]
- RDI1 (located in cellular bud tip) [PMID 15108020]
- RDI1 (located in cytosol) [PMID 10066831]
- RDI1 (located in plasma membrane) [PMID 16622836]